# Oxytocin receptor (UniProt Q71UE1, BMDBP01830)

Organism: Bos taurus
Type: enzyme
General function: Involved in oxytocin receptor activity
Specific function: Receptor for oxytocin. The activity of this receptor is mediated by G proteins which activate a phosphatidylinositol-calcium second messenger system.

## Associated metabolites
Vasopressin; Oxytocin